Low molecular weight phosphotyrosine protein phosphatase (LTP1, YPR073C, UniProt P40347); also called Low molecular weight cytosolic acid phosphatase, PTPase

Organism: Saccharomyces cerevisiae S288C
EC: 3.1.3.48, 3.1.3.2
Location: Cytoplasm
General function: Involved in protein tyrosine phosphatase activity
Specific function: Acts on tyrosine phosphorylated proteins, low-MW aryl phosphates and natural and synthetic acyl phosphates

Pathways
Riboflavin metabolism (PW002443); Riboflavin metabolism (ec00740)

Metabolites
water; phosphate

Gene Ontology
Function: catalytic activity; hydrolase activity; hydrolase activity, acting on ester bonds; phosphoric ester hydrolase activity; phosphatase activity; protein tyrosine phosphatase activity; phosphoprotein phosphatase activity
Process: metabolic process; cellular metabolic process; phosphorus metabolic process; phosphate metabolic process; dephosphorylation; protein amino acid dephosphorylation

References
PMID 7629177, PMID 9169875, PMID 17322287, PMID 14562106, PMID 18407956